Compound: Botrydial
KEGG compound C09622

Properties
  Formula: C17H26O5
  Exact mass: 310.1780
  Mol weight: 310.38

Classification
  Lipids > PR  Prenol lipids > PR01 Isoprenoids > PR0103 C15 isoprenoids (sesquiterpenes) > PR010364 Botrydial sesquiterpenoids

Cross-references
  CAS: 54986-75-3
  PubChem: 11812
  LIPIDMAPS: LMPR0103640001
  KNApSAcK: C00003104
  NIKKAJI: J12.832E
